Transport Inner Membrane in Escherichia coli (part 2 of 3)
Subsystem of Zhuang2011 - Ecoli FBA with membrane economics (BioModels MODEL1105030000), a genome-scale metabolic model of Escherichia coli. It holds 307 reactions and 232 genes.

reaction | equation | compartment | EC | gene rule | PMID
succinatefumarate antiporter periplasm | Fumarate [periplasm] + Succinate [cytoplasm] <=> Fumarate [cytoplasm] + Succinate [periplasm] | several | - | dcuB or dcuC or dcuA | -
succinate transport via proton symport 2 H  periplasm | 2 H [periplasm] + Succinate [periplasm] => 2 H [cytoplasm] + Succinate [cytoplasm] | several | - | dctA | -
Citrate transport via succinate antiport periplasm | Citrate [periplasm] + Succinate [cytoplasm] => Citrate [cytoplasm] + Succinate [periplasm] | several | - | citT | -
Succintate transport via proton symport 3 H  periplasm | 3 H [periplasm] + Succinate [periplasm] => 3 H [cytoplasm] + Succinate [cytoplasm] | several | - | dcuB or dcuA | -
succinate transport out via proton antiport periplasm | H [periplasm] + Succinate [cytoplasm] => H [cytoplasm] + Succinate [periplasm] | several | - | - | -
Tartratesuccinate antiporter periplasm | Succinate [cytoplasm] + L-tartrate [periplasm] <=> Succinate [periplasm] + L-tartrate [cytoplasm] | several | - | ttdT | -
Fumarate transport via proton symport 3 H  periplasm | Fumarate [periplasm] + 3 H [periplasm] => Fumarate [cytoplasm] + 3 H [cytoplasm] | several | - | dcuA or dcuB or dcuC | -
sn glycerol 3 phosphocholine transport via ABC system periplasm | ATP [cytoplasm] + sn-Glycero-3-phosphocholine [periplasm] + H2O [cytoplasm] => ADP [cytoplasm] + sn-Glycero-3-phosphocholine [cytoplasm] + H [cytoplasm] + Phosphate [cytoplasm] | several | - | ugpA and ugpB and ugpC and ugpE | -
sn glycerol 3 phosphoethanolamine transport via ABC system periplasm | ATP [cytoplasm] + sn-Glycero-3-phosphoethanolamine [periplasm] + H2O [cytoplasm] => ADP [cytoplasm] + sn-Glycero-3-phosphoethanolamine [cytoplasm] + H [cytoplasm] + Phosphate [cytoplasm] | several | - | ugpA and ugpB and ugpC and ugpE | -
sn glycerol 3 phosphoglycerol transport via ABC system periplasm | ATP [cytoplasm] + Glycerophosphoglycerol [periplasm] + H2O [cytoplasm] => ADP [cytoplasm] + Glycerophosphoglycerol [cytoplasm] + H [cytoplasm] + Phosphate [cytoplasm] | several | - | ugpA and ugpB and ugpC and ugpE | -
sn glycerol 3 phosphoethanolamine transport via ABC system periplasm | ATP [cytoplasm] + sn-Glycero-3-phospho-1-inositol [periplasm] + H2O [cytoplasm] => ADP [cytoplasm] + sn-Glycero-3-phospho-1-inositol [cytoplasm] + H [cytoplasm] + Phosphate [cytoplasm] | several | - | ugpA and ugpB and ugpC and ugpE | -
sn glycerol 3 phosphoserine transport via ABC system periplasm | ATP [cytoplasm] + Glycerophosphoserine [periplasm] + H2O [cytoplasm] => ADP [cytoplasm] + Glycerophosphoserine [cytoplasm] + H [cytoplasm] + Phosphate [cytoplasm] | several | - | ugpA and ugpB and ugpC and ugpE | -
Glucose 6 phosphate transport via phosphate antiport periplasm | D-Glucose-6-phosphate [periplasm] + 2 Phosphate [cytoplasm] => D-Glucose-6-phosphate [cytoplasm] + 2 Phosphate [periplasm] | several | - | uhpT | -
L galactonate transport via proton symport periplasm | L-Galactonate [periplasm] + H [periplasm] => L-Galactonate [cytoplasm] + H [cytoplasm] | several | - | lgoT | -
D galactonate transport via proton symport periplasm | D-Galactonate [periplasm] + H [periplasm] => D-Galactonate [cytoplasm] + H [cytoplasm] | several | - | dgoT | -
D galactarte transport via proton symport reversible periplasm | D-Galactarate [periplasm] + H [periplasm] <=> D-Galactarate [cytoplasm] + H [cytoplasm] | several | - | garP or gudP | -
Galactitol transport via PEPPyr PTS periplasm | Galactitol [periplasm] + Phosphoenolpyruvate [cytoplasm] => Galactitol-1-phosphate [cytoplasm] + Pyruvate [cytoplasm] | several | - | gatA and gatB and gatC and ptsH and ptsI | -
D galacturonate transport via proton symport reversible periplasm | D-Galacturonate [periplasm] + H [periplasm] <=> D-Galacturonate [cytoplasm] + H [cytoplasm] | several | - | exuT | -
D galactose transport via ABC system periplasm | ATP [cytoplasm] + D-Galactose [periplasm] + H2O [cytoplasm] => ADP [cytoplasm] + D-Galactose [cytoplasm] + H [cytoplasm] + Phosphate [cytoplasm] | several | 3.6.3.17 | mglA and mglB and mglC | -
D galactose transport in via proton symport periplasm | D-Galactose [periplasm] + H [periplasm] => D-Galactose [cytoplasm] + H [cytoplasm] | several | - | galP | -
D Glucosamine 6 phosphate transport via phosphate antiport periplasm | D-Glucosamine-6-phosphate [periplasm] + 2 Phosphate [cytoplasm] => D-Glucosamine-6-phosphate [cytoplasm] + 2 Phosphate [periplasm] | several | - | uhpT | -
D glucosamine transport via PEPPyr PTS periplasm | D-Glucosamine [periplasm] + Phosphoenolpyruvate [cytoplasm] => D-Glucosamine-6-phosphate [cytoplasm] + Pyruvate [cytoplasm] | several | - | manX and manY and manZ and ptsH and ptsI | -
D gluconate transport via proton symport reversible periplasm | D-Gluconate [periplasm] + H [periplasm] <=> D-Gluconate [cytoplasm] + H [cytoplasm] | several | - | gntP or gntU or gntT or idnT | -
D glucarate transport via proton symport reversible periplasm | D-Glucarate [periplasm] + H [periplasm] <=> D-Glucarate [cytoplasm] + H [cytoplasm] | several | - | garP or gudP | -
D glucuronate transport via proton symport reversible periplasm | D-Glucuronate [periplasm] + H [periplasm] <=> D-Glucuronate [cytoplasm] + H [cytoplasm] | several | - | kdgT or exuT | -
D glucose transport via ABC system periplasm | ATP [cytoplasm] + D-Glucose [periplasm] + H2O [cytoplasm] => ADP [cytoplasm] + D-Glucose [cytoplasm] + H [cytoplasm] + Phosphate [cytoplasm] | several | 3.6.3.17 | mglA and mglB and mglC | -
D glucose transport via PEPPyr PTS periplasm | D-Glucose [periplasm] + Phosphoenolpyruvate [cytoplasm] => D-Glucose-6-phosphate [cytoplasm] + Pyruvate [cytoplasm] | several | - | (crr and ptsG and ptsH and ptsI) or (manX and manY and manZ and ptsH and ptsI) or (crr and malX and ptsH and ptsI) | -
D glucose transport in via proton symport periplasm | D-Glucose [periplasm] + H [periplasm] => D-Glucose [cytoplasm] + H [cytoplasm] | several | - | galP | -
L glutamine transport via ABC system periplasm | ATP [cytoplasm] + L-Glutamine [periplasm] + H2O [cytoplasm] => ADP [cytoplasm] + L-Glutamine [cytoplasm] + H [cytoplasm] + Phosphate [cytoplasm] | several | 3.6.3.21 | glnH and glnP and glnQ | -
L glutamate transport via ABC system periplasm | ATP [cytoplasm] + L-Glutamate [periplasm] + H2O [cytoplasm] => ADP [cytoplasm] + L-Glutamate [cytoplasm] + H [cytoplasm] + Phosphate [cytoplasm] | several | 3.6.3.21 | gltI and gltJ and gltK and gltL | -
4 aminobutyrateglutamate antiport periplasm | 4-Aminobutanoate [cytoplasm] + L-Glutamate [periplasm] <=> 4-Aminobutanoate [periplasm] + L-Glutamate [cytoplasm] | several | - | gadC | -
4 aminobutyrate transport in via proton symport periplasm | 4-Aminobutanoate [periplasm] + H [periplasm] => 4-Aminobutanoate [cytoplasm] + H [cytoplasm] | several | - | gabP | -
L glutamate transport via proton symport reversible periplasm | L-Glutamate [periplasm] + H [periplasm] <=> L-Glutamate [cytoplasm] + H [cytoplasm] | several | - | gltP | -
Naglutamate symport periplasm | L-Glutamate [periplasm] + Sodium [periplasm] => L-Glutamate [cytoplasm] + Sodium [cytoplasm] | several | - | gltS | -
Glyceraldehyde facilitated diffusion periplasm | D-Glyceraldehyde [periplasm] <=> D-Glyceraldehyde [cytoplasm] | several | - | glpF | -
Glycine betaine transport via ABC system periplasm | ATP [cytoplasm] + Glycine-betaine [periplasm] + H2O [cytoplasm] => ADP [cytoplasm] + Glycine-betaine [cytoplasm] + H [cytoplasm] + Phosphate [cytoplasm] | several | - | yehW and yehX and yehY and osmF | -
Glycine betaine transport via proton symport periplasm | Glycine-betaine [periplasm] + H [periplasm] => Glycine-betaine [cytoplasm] + H [cytoplasm] | several | - | yeaV | -
sn Glycerol 3 phosphate transport via ABC system periplasm | ATP [cytoplasm] + Glycerol-3-phosphate [periplasm] + H2O [cytoplasm] => ADP [cytoplasm] + Glycerol-3-phosphate [cytoplasm] + H [cytoplasm] + Phosphate [cytoplasm] | several | 3.6.3.20 | ugpA and ugpB and ugpC and ugpE | -
Glycerol 3 phosphate phosphate antiporter periplasm | Glycerol-3-phosphate [periplasm] + Phosphate [cytoplasm] => Glycerol-3-phosphate [cytoplasm] + Phosphate [periplasm] | several | - | glpT | -
D glycerate transport via proton symport reversible periplasm | R-Glycerate [periplasm] + H [periplasm] <=> R-Glycerate [cytoplasm] + H [cytoplasm] | several | - | garP or gudP | -
glycolate transport via proton symport reversible periplasm | Glycolate [periplasm] + H [periplasm] <=> Glycolate [cytoplasm] + H [cytoplasm] | several | - | lldP or glcA | -
glycolate transport via sodium symport periplasm | Glycolate [periplasm] + Sodium [periplasm] => Glycolate [cytoplasm] + Sodium [cytoplasm] | several | - | actP | -
glycerol transport via channel periplasm | Glycerol [cytoplasm] <=> Glycerol [periplasm] | several | - | glpF (can also be spontaneous) | -
glycine transport in via proton symport periplasm | Glycine [periplasm] + H [periplasm] => Glycine [cytoplasm] + H [cytoplasm] | several | - | cycA or yeaV | -
glycine transport in via sodium symport periplasm | Glycine [periplasm] + Sodium [periplasm] => Glycine [cytoplasm] + Sodium [cytoplasm] | several | - | yaaJ | -
guanosine transport in via proton symport periplasm | Guanosine [periplasm] + H [periplasm] => Guanosine [cytoplasm] + H [cytoplasm] | several | - | nupG | -
guanine transport in via proton symport periplasm | Guanine [periplasm] + H [periplasm] => Guanine [cytoplasm] + H [cytoplasm] | several | - | xanP | -
Guanine transport via diffusion periplasm | Guanine [periplasm] <=> Guanine [cytoplasm] | several | - | - | -
H2O transport via diffusion periplasm | H2O [periplasm] <=> H2O [cytoplasm] | several | - | aqpZ (can also be spontaneous) | -
h2s transport periplasm | Hydrogen-sulfide [cytoplasm] => Hydrogen-sulfide [periplasm] | several | - | none (spontaneous) | -
hydrogen transport diffusion periplasm | H2 [periplasm] <=> H2 [cytoplasm] | several | - | none (spontaneous) | -
3 hydroxycinnamic acid transport via proton symport reversible periplasm | 3-hydroxycinnamic-acid [periplasm] + H [periplasm] <=> 3-hydroxycinnamic-acid [cytoplasm] + H [cytoplasm] | several | - | mhpT | -
hexanoate transport via proton symport reversible periplasm | H [periplasm] + Hexanoate-n-C60 [periplasm] <=> H [cytoplasm] + Hexanoate-n-C60 [cytoplasm] | several | - | atoE | -
L histidine transport via ABC system periplasm | ATP [cytoplasm] + H2O [cytoplasm] + L-Histidine [periplasm] => ADP [cytoplasm] + H [cytoplasm] + L-Histidine [cytoplasm] + Phosphate [cytoplasm] | several | 3.6.3.21 | hisJ and hisM and hisP and hisQ | -
L histidine reversible transport via proton symport periplasm | H [periplasm] + L-Histidine [periplasm] <=> H [cytoplasm] + L-Histidine [cytoplasm] | several | - | aroP | -
L homoserineserine efflux via proton symport | H [periplasm] + L-Homoserine [cytoplasm] => H [cytoplasm] + L-Homoserine [periplasm] | several | - | rhtA or rhtB | -
3 3 hydroxyphenyl propionate transport via proton symport reversible periplasm | 3-3-hydroxy-phenyl-propionate [periplasm] + H [periplasm] <=> 3-3-hydroxy-phenyl-propionate [cytoplasm] + H [cytoplasm] | several | - | mhpT | -
Hypoxanthine transport periplasm | Hypoxanthine [periplasm] <=> Hypoxanthine [cytoplasm] | several | - | - | -
L idonate transport via proton symport reversible periplasm | H [periplasm] + L-Idonate [periplasm] <=> H [cytoplasm] + L-Idonate [cytoplasm] | several | 3.6.3 | idnT | -
L isoleucine transport via ABC system periplasm | ATP [cytoplasm] + H2O [cytoplasm] + L-Isoleucine [periplasm] => ADP [cytoplasm] + H [cytoplasm] + L-Isoleucine [cytoplasm] + Phosphate [cytoplasm] | several | - | livF and livG and livH and livJ and livM | -
L isoleucine reversible transport via proton symport periplasm | H [periplasm] + L-Isoleucine [periplasm] <=> H [cytoplasm] + L-Isoleucine [cytoplasm] | several | - | brnQ | -
Namyo inositol symporter periplasm | myo-Inositol [periplasm] + Sodium [periplasm] => myo-Inositol [cytoplasm] + Sodium [cytoplasm] | several | - | yidK | -
inosine transport in via proton symport periplasm | H [periplasm] + Inosine [periplasm] => H [cytoplasm] + Inosine [cytoplasm] | several | - | nupG | -
inosine transport in via proton symport reversible periplasm | H [periplasm] + Inosine [periplasm] <=> H [cytoplasm] + Inosine [cytoplasm] | several | - | xapB | -
isethionate transport via ABC system periplasm | ATP [cytoplasm] + H2O [cytoplasm] + Isethionic-acid [periplasm] => ADP [cytoplasm] + H [cytoplasm] + Isethionic-acid [cytoplasm] + Phosphate [cytoplasm] | several | - | (tauA and tauB and tauC) or (ssuA and ssuB and ssuC) | -
KDO 2 lipid IV A transport via ABC system periplasm | ATP [cytoplasm] + H2O [cytoplasm] + KDO-2-lipid-IV-A [cytoplasm] => ADP [cytoplasm] + H [cytoplasm] + KDO-2-lipid-IV-A [periplasm] + Phosphate [cytoplasm] | several | - | msbA | -
L leucine transport via ABC system periplasm | ATP [cytoplasm] + H2O [cytoplasm] + L-Leucine [periplasm] => ADP [cytoplasm] + H [cytoplasm] + L-Leucine [cytoplasm] + Phosphate [cytoplasm] | several | - | (livF and livG and livH and livJ and livM) or (livF and livG and livH and livK and livM) | -
L leucine reversible transport via proton symport periplasm | H [periplasm] + L-Leucine [periplasm] <=> H [cytoplasm] + L-Leucine [cytoplasm] | several | - | brnQ | -
L Lyxose transport via proton symport periplasm | H [periplasm] + L-Lyxose [periplasm] => H [cytoplasm] + L-Lyxose [cytoplasm] | several | - | rhaT | -
L lactate reversible transport via proton symport periplasm | H [periplasm] + L-Lactate [periplasm] <=> H [cytoplasm] + L-Lactate [cytoplasm] | several | - | lldP or glcA | -
D Malate transport via proton symport 2 H  periplasm | 2 H [periplasm] + D-Malate [periplasm] => 2 H [cytoplasm] + D-Malate [cytoplasm] | several | - | dctA | -
maltohexaose transport via ABC system periplasm | ATP [cytoplasm] + H2O [cytoplasm] + Maltohexaose [periplasm] => ADP [cytoplasm] + H [cytoplasm] + Maltohexaose [cytoplasm] + Phosphate [cytoplasm] | several | - | malE and malF and malG and malK | -
maltopentaose transport via ABC system periplasm | ATP [cytoplasm] + H2O [cytoplasm] + Maltopentaose [periplasm] => ADP [cytoplasm] + H [cytoplasm] + Maltopentaose [cytoplasm] + Phosphate [cytoplasm] | several | - | malE and malF and malG and malK | -
Maltotriose transport via ABC system periplasm | ATP [cytoplasm] + H2O [cytoplasm] + Maltotriose [periplasm] => ADP [cytoplasm] + H [cytoplasm] + Maltotriose [cytoplasm] + Phosphate [cytoplasm] | several | 3.6.3 | malE and malF and malG and malK | -
maltotetraose transport via ABC system periplasm | ATP [cytoplasm] + H2O [cytoplasm] + Maltotetraose [periplasm] => ADP [cytoplasm] + H [cytoplasm] + Maltotetraose [cytoplasm] + Phosphate [cytoplasm] | several | 3.6.3 | malE and malF and malG and malK | -
maltose transport via ABC system periplasm | ATP [cytoplasm] + H2O [cytoplasm] + Maltose [periplasm] => ADP [cytoplasm] + H [cytoplasm] + Maltose [cytoplasm] + Phosphate [cytoplasm] | several | 3.6.3.19 | malE and malF and malG and malK | -
maltose transport via PEPPyr PTS periplasm | Maltose [periplasm] + Phosphoenolpyruvate [cytoplasm] => Maltose-6-phosphate [cytoplasm] + Pyruvate [cytoplasm] | several | - | crr and malX and ptsH and ptsI | -
Malate transport via proton symport 2 H  periplasm | 2 H [periplasm] + L-Malate [periplasm] => 2 H [cytoplasm] + L-Malate [cytoplasm] | several | - | dctA | -
Malate transport via proton symport 3 H  periplasm | 3 H [periplasm] + L-Malate [periplasm] => 3 H [cytoplasm] + L-Malate [cytoplasm] | several | - | dcuB or dcuA | -
Mannose 6 phosphate transport via phosphate antiport periplasm | D-Mannose-6-phosphate [periplasm] + 2 Phosphate [cytoplasm] => D-Mannose-6-phosphate [cytoplasm] + 2 Phosphate [periplasm] | several | - | uhpT | -
2 O alpha mannosyl D glycerate transport via PEPPyr PTS periplasm | 2-alpha-D-Mannosyl-D-glycerate [periplasm] + Phosphoenolpyruvate [cytoplasm] => 2-alpha-D-Mannosyl-6-phosphate-D-glycerate [cytoplasm] + Pyruvate [cytoplasm] | several | - | mngA and ptsH and ptsI | -
D mannose transport via PEPPyr PTS periplasm | D-Mannose [periplasm] + Phosphoenolpyruvate [cytoplasm] => D-Mannose-6-phosphate [cytoplasm] + Pyruvate [cytoplasm] | several | - | manX and manY and manZ and ptsH and ptsI | -
D methionine transport via ABC system periplasm | ATP [cytoplasm] + H2O [cytoplasm] + D-Methionine [periplasm] => ADP [cytoplasm] + H [cytoplasm] + D-Methionine [cytoplasm] + Phosphate [cytoplasm] | several | - | metI and metN and metQ | -
L methionine S oxide transport via ABC system periplasm | ATP [cytoplasm] + H2O [cytoplasm] + L-Methionine-Sulfoxide [periplasm] => ADP [cytoplasm] + H [cytoplasm] + L-Methionine-Sulfoxide [cytoplasm] + Phosphate [cytoplasm] | several | - | - | -
L methionine R oxide transport via ABC system periplasm | ATP [cytoplasm] + H2O [cytoplasm] + L-methionine-R-sulfoxide [periplasm] => ADP [cytoplasm] + H [cytoplasm] + L-methionine-R-sulfoxide [cytoplasm] + Phosphate [cytoplasm] | several | - | - | -
L methionine transport via ABC system periplasm | ATP [cytoplasm] + H2O [cytoplasm] + L-Methionine [periplasm] => ADP [cytoplasm] + H [cytoplasm] + L-Methionine [cytoplasm] + Phosphate [cytoplasm] | several | - | metI and metN and metQ | -
S methylmethionine permease periplasm | H [periplasm] + S-Methyl-L-methionine [periplasm] => H [cytoplasm] + S-Methyl-L-methionine [cytoplasm] | several | - | mmuP | -
mannitol transport via PEPPyr PTS periplasm | D-Mannitol [periplasm] + Phosphoenolpyruvate [cytoplasm] => D-Mannitol-1-phosphate [cytoplasm] + Pyruvate [cytoplasm] | several | - | mtlA and ptsH and ptsI | -
manganese Mn2 transport in via proton symport periplasm | H [periplasm] + Mn2 [periplasm] => H [cytoplasm] + Mn2 [cytoplasm] | several | - | mntH | -
methanesulfonate transport via ABC system periplasm | ATP [cytoplasm] + H2O [cytoplasm] + methanesulfonate [periplasm] => ADP [cytoplasm] + H [cytoplasm] + methanesulfonate [cytoplasm] + Phosphate [cytoplasm] | several | - | ssuA and ssuB and ssuC | -
Nicotinic acid uptake periplasm | Nicotinate [periplasm] => Nicotinate [cytoplasm] | several | - | - | -
NMN permease periplasm | NMN [periplasm] => NMN [cytoplasm] | several | - | pnuC | -
NMN transport via NMN glycohydrolase periplasm | H2O [cytoplasm] + NMN [periplasm] => H [cytoplasm] + Nicotinamide [cytoplasm] + alpha-D-Ribose-5-phosphate [cytoplasm] | several | 3.2.2.14 | - | -
Orotate transport via proton symport 2 H  periplasm | 2 H [periplasm] + Orotate [periplasm] => 2 H [cytoplasm] + Orotate [cytoplasm] | several | - | dctA | -
phosphatidate transport via ABC system n C120 periplasm | ATP [cytoplasm] + H2O [cytoplasm] + 1-2-didodecanoyl-sn-glycerol-3-phosphate [cytoplasm] => ADP [cytoplasm] + H [cytoplasm] + 1-2-didodecanoyl-sn-glycerol-3-phosphate [periplasm] + Phosphate [cytoplasm] | several | - | msbA | -
phosphatidate transport via ABC system n C140 periplasm | ATP [cytoplasm] + H2O [cytoplasm] + 1-2-ditetradecanoyl-sn-glycerol-3-phosphate [cytoplasm] => ADP [cytoplasm] + H [cytoplasm] + 1-2-ditetradecanoyl-sn-glycerol-3-phosphate [periplasm] + Phosphate [cytoplasm] | several | - | msbA | -
phosphatidate transport via ABC system n C141 periplasm | ATP [cytoplasm] + H2O [cytoplasm] + 1-2-ditetradec-7-enoyl-sn-glycerol-3-phosphate [cytoplasm] => ADP [cytoplasm] + H [cytoplasm] + 1-2-ditetradec-7-enoyl-sn-glycerol-3-phosphate [periplasm] + Phosphate [cytoplasm] | several | - | msbA | -
phosphatidate transport via ABC system n C160 periplasm | ATP [cytoplasm] + H2O [cytoplasm] + 1-2-dihexadecanoyl-sn-glycerol-3-phosphate [cytoplasm] => ADP [cytoplasm] + H [cytoplasm] + 1-2-dihexadecanoyl-sn-glycerol-3-phosphate [periplasm] + Phosphate [cytoplasm] | several | - | msbA | -
phosphatidate transport via ABC system n C161 periplasm | ATP [cytoplasm] + H2O [cytoplasm] + 1-2-dihexadec-9-enoyl-sn-glycerol-3-phosphate [cytoplasm] => ADP [cytoplasm] + H [cytoplasm] + 1-2-dihexadec-9-enoyl-sn-glycerol-3-phosphate [periplasm] + Phosphate [cytoplasm] | several | - | msbA | -
phosphatidate transport via ABC system n C180 periplasm | ATP [cytoplasm] + H2O [cytoplasm] + 1-2-dioctadecanoyl-sn-glycerol-3-phosphate [cytoplasm] => ADP [cytoplasm] + H [cytoplasm] + 1-2-dioctadecanoyl-sn-glycerol-3-phosphate [periplasm] + Phosphate [cytoplasm] | several | - | msbA | -
phosphatidate transport via ABC system n C181 periplasm | ATP [cytoplasm] + H2O [cytoplasm] + 1-2-dioctadec-11-enoyl-sn-glycerol-3-phosphate [cytoplasm] => ADP [cytoplasm] + H [cytoplasm] + 1-2-dioctadec-11-enoyl-sn-glycerol-3-phosphate [periplasm] + Phosphate [cytoplasm] | several | - | msbA | -
phenylacetaldehyde reversible transport via proton symport periplasm | H [periplasm] + Phenylacetaldehyde [periplasm] <=> H [cytoplasm] + Phenylacetaldehyde [cytoplasm] | several | - | - | -
phosphatidylethanolamine transport via ABC system n C120 periplasm | ATP [cytoplasm] + H2O [cytoplasm] + phosphatidylethanolamine-didodecanoyl-n-C120 [cytoplasm] => ADP [cytoplasm] + H [cytoplasm] + phosphatidylethanolamine-didodecanoyl-n-C120 [periplasm] + Phosphate [cytoplasm] | several | - | msbA | -
phosphatidylethanolamine transport via ABC system n C140 periplasm | ATP [cytoplasm] + H2O [cytoplasm] + phosphatidylethanolamine-ditetradecanoyl-n-C140 [cytoplasm] => ADP [cytoplasm] + H [cytoplasm] + phosphatidylethanolamine-ditetradecanoyl-n-C140 [periplasm] + Phosphate [cytoplasm] | several | - | msbA | -